cellobiose degradation locus of Geobacillus stearothermophilus (PUL0583)

Experimentally studied polysaccharide utilization locus (dbCAN-PUL).
Substrate: cellobiose
Direction: degradation
Organism: Geobacillus stearothermophilus
Genome: U07818.1, 1-4306
Loci: celABCD
Evidence: enzyme activity assay, gene deletion mutant and growth assay
PMID: 8407820
Paper: Cloning and sequencing of a cellobiose phosphotransferase system operon from Bacillus stearothermophilus XL-65-6 and functional expression in Escherichia coli. 8407820, J Bacteriol. 1993 Oct;175(20):6441-50. doi: 10.1128/jb.175.20.6441-6450.1993.

Cellulolytic strains of Bacillus stearothermophilus were isolated from nature and screened for the presence of activities associated with the degradation of plant cell walls. One isolate (strain XL-65-6) which exhibited strong activities with 4-methylumbelliferyl-beta-D-glucopyranoside (MUG) and 4-methylumbelliferyl-beta-D-cellobiopyranoside (MUC) was used to construct a gene library in Escherichia coli. Clones degrading these model substrates were found to encode the cellobiose-specific genes of the phosphoenolpyruvate-dependent phosphotransferase system (PTS). Both MUG and MUC activities were present together, and both activities were lost concurrently during subcloning experiments. A functional E. coli ptsI gene was required for MUC and MUG activities (presumably a ptsH gene also). The DNA fragment from B. stearothermophilus contained four open reading frames which appear to form a cel operon. Intergenic stop codons for celA, celB, and celC overlapped the ribosomal binding sites of the respective downstream genes. Frameshift mutations or deletions in celA, celB, and celD were individually shown to result in a loss of MUC and MUG activities. On the basis of amino acid sequence homology and hydropathy plots of translated sequences, celA and celB were identified as encoding PTS enzyme II and celD was identified as encoding PTS enzyme III. These translated sequences were remarkably similar to their respective E. coli homologs for cellobiose transport. No reported sequences exhibited a high level of homology with the celC gene product. The predicted carboxy-terminal region for celC was similar to the corresponding region of E. coli celF, a phospho-beta-glucosidase. An incomplete regulatory gene (celR) and proposed promoter sequence were located 5' to the proposed cel operon. A stem-loop resembling a rho-independent terminator was present immediately downstream from celD. These results indicate that B. stearothermophilus XL-65-6 contains a cellobiose-specific PTS for cellobiose uptake. Similar systems may be present in other gram-positive bacteria.

Genes in order:

celR', 1-1393 (+): regulatory protein
celA, 1541-1843 (+): transporter, TC 4.A.3.2.2
celB, 1861-3216 (+): transporter, TC 4.A.3.2.2
celC, 3231-3968 (+)
celD, 3980-4306 (+): transporter, TC 4.A.3.2.2